A mathematical model (Cricetinae)

Compartments: cell (size 1) GO:0005623

Species
- Akt: initial 10; InterPro IPR015744
- AktPIP3: initial 0; CHEBI:16618; InterPro IPR015744
- AktPIP: initial 0; CHEBI:26034; InterPro IPR015744
- AktPIPP: initial 0; CHEBI:16152; InterPro IPR015744
- ERK: initial 1000; InterPro IPR003527; InterPro IPR008349; InterPro IPR008350
- ERKP: initial 0; CHEBI:18367; InterPro IPR008349; InterPro IPR008350
- ERKPP: initial 0; CHEBI:18361; InterPro IPR008349; InterPro IPR008350
- GS: initial 10
- HRG: initial 330; InterPro IPR002154. The value comes from the author of the paper
- MEK: initial 120; InterPro IPR003527
- MEKP: initial 0; CHEBI:18367; InterPro IPR003527
- MEKPP: initial 0; CHEBI:35782; InterPro IPR003527
- PI3K: initial 10; GO:0005942
- PI3Kstar: initial 0; GO:0005942
- PIP3: initial 0; CHEBI:16618
- R: initial 80; GO:0043235; UniProt Q15303 ERBB4
- RP: initial 0; GO:0043235
- RHRG: initial 0; InterPro IPR002154; GO:0043235
- RHRG2: initial 0; InterPro IPR002154; GO:0043235
- RPI3K: initial 0; GO:0043235; GO:0005942
- RPI3Kstar: initial 0; GO:0005942; GO:0043235
- RShGS: initial 0
- RShP: initial 0
- RShc: initial 0
- Raf: initial 100; UniProt P15056 BRAF
- Rafstar: initial 0; UniProt P15056 BRAF
- RasGDP: initial 120; CHEBI:17552; InterPro IPR015592; InterPro IPR013753
- RasGTP: initial 0; CHEBI:15996; InterPro IPR015592; InterPro IPR013753
- ShGS: initial 0
- ShP: initial 0
- Shc: initial 1000; InterPro IPR001452; InterPro IPR000980
- P_I: initial 800; CHEBI:26034
- internalization: initial 0
- E: initial 7; fixed
- MKP3: initial 2.4; fixed; UniProt Q9DBB1 Dusp6
- PP2A: initial 11.4; fixed; GO:0000159

Reactions
1. reaction_0000001: R + HRG <=> RHRG
   rate = compartment_0000001 * (k1 * R * HRG - k_1 * RHRG)
   GO:0005515, GO:0005102
2. reaction_0000002: 2 RHRG <=> RHRG2
   rate = compartment_0000001 * (k2 * RHRG^2 - k_2 * RHRG2)
   GO:0007171
3. reaction_0000003: RHRG2 <=> RP
   rate = compartment_0000001 * (k3 * RHRG2 - k_3 * RP)
   GO:0004672
4. reaction_0000004: RP => RHRG2
   rate = compartment_0000001 * V4 * RP / (K4 + RP)
   GO:0016311
5. reaction_0000005: RP + Shc <=> RShc
   rate = compartment_0000001 * (k5 * RP * Shc - k_5 * RShc)
   GO:0005515, GO:0004872
6. reaction_0000006: RShc <=> RShP
   rate = compartment_0000001 * (k6 * RShc - k_6 * RShP)
   GO:0004672, GO:0006468
7. reaction_0000007: RShP + GS <=> RShGS
   rate = compartment_0000001 * (k7 * RShP * GS - k_7 * RShGS)
   GO:0005515
8. reaction_0000008: RShGS <=> ShGS + RP
   rate = compartment_0000001 * (k8 * RShGS - k_8 * ShGS * RP)
   GO:0043241
9. reaction_0000009: ShGS <=> GS + ShP
   rate = compartment_0000001 * (k9 * ShGS - k_9 * GS * ShP)
   GO:0043241
10. reaction_0000010: ShP => Shc
   rate = compartment_0000001 * V10 * ShP / (K10 + ShP)
   GO:0016311
11. reaction_0000011: RasGDP => RasGTP
   modifier: ShGS (raises the rate)
   rate = compartment_0000001 * k11 * ShGS * RasGDP / (K11 + RasGDP)
   GO:0032320
12. reaction_0000012: RasGTP => RasGDP
   rate = compartment_0000001 * V12 * RasGTP / (K12 + RasGTP)
   GO:0016311
13. reaction_0000013: Raf => Rafstar
   modifier: RasGTP (raises the rate)
   rate = compartment_0000001 * k13 * RasGTP * Raf / (K13 + Raf)
   GO:0032147
14. reaction_0000014: Rafstar => Raf
   modifiers: AktPIPP (raises the rate), E (raises the rate)
   rate = compartment_0000001 * k14 * (AktPIPP + E) * Rafstar / (K14 + Rafstar)
   GO:0006469
15. reaction_0000015: MEK => MEKP
   modifier: Rafstar (raises the rate)
   rate = compartment_0000001 * k15 * Rafstar * MEK / (K15 * (1 + MEKP / K17) + MEK)
   GO:0004672, GO:0006468
16. reaction_0000016: MEKP => MEK
   modifiers: MEKPP (lowers the rate), AktPIP (lowers the rate), AktPIPP (lowers the rate), PP2A (raises the rate)
   rate = compartment_0000001 * k16 * PP2A * MEKP / (K16 * (1 + MEKPP / K18 + AktPIP / K31 + AktPIPP / K33) + MEKP)
   GO:0016311
17. reaction_0000017: MEKP => MEKPP
   modifiers: MEK (lowers the rate), Rafstar (raises the rate)
   rate = compartment_0000001 * k17 * Rafstar * MEKP / (K17 * (1 + MEK / K15) + MEKP)
   GO:0004672, GO:0006468
18. reaction_0000018: MEKPP => MEKP
   modifiers: AktPIP, AktPIPP (lowers the rate), PP2A (raises the rate)
   rate = compartment_0000001 * k18 * PP2A * MEKPP / (K18 * (1 + MEKP / K16 + AktPIPP / K31 + AktPIPP / K33) + MEKPP)
   GO:0016311
19. reaction_0000019: ERK => ERKP
   modifier: MEKPP (raises the rate)
   rate = compartment_0000001 * k19 * MEKPP * ERK / (K19 * (1 + ERKP / K21) + ERK)
   GO:0004672, GO:0006468
20. reaction_0000020: ERKP => ERK
   modifiers: ERKPP (lowers the rate), MKP3 (raises the rate)
   rate = compartment_0000001 * k20 * MKP3 * ERKP / (K20 * (1 + ERKPP / K22) + ERKP)
   GO:0016311
21. reaction_0000021: ERKP => ERKPP
   modifiers: MEKPP (raises the rate), ERK (lowers the rate)
   rate = compartment_0000001 * k21 * MEKPP * ERKP / (K21 * (1 + ERK / K19) + ERKP)
   GO:0004672, GO:0006468
22. reaction_0000022: ERKPP => ERKP
   modifier: MKP3 (raises the rate)
   rate = compartment_0000001 * k22 * MKP3 * ERKPP / (K22 * (1 + ERKP / K20) + ERKPP)
   GO:0016311
23. reaction_0000023: RP + PI3K <=> RPI3K
   rate = compartment_0000001 * (k23 * RP * PI3K - k_23 * RPI3K)
   GO:0005515, GO:0004872
24. reaction_0000024: RPI3K <=> RPI3Kstar
   rate = compartment_0000001 * (k24 * RPI3K - k_24 * RPI3Kstar)
   GO:0032147
25. reaction_0000025: RPI3Kstar <=> RP + PI3Kstar
   rate = compartment_0000001 * (k25 * RPI3Kstar - k_25 * RP * PI3Kstar)
   GO:0043241
26. reaction_0000026: PI3Kstar => PI3K
   rate = compartment_0000001 * V26 * PI3Kstar / (K26 + PI3Kstar)
   GO:0006469
27. reaction_0000029: PIP3 + Akt <=> AktPIP3
   rate = compartment_0000001 * (k29 * PIP3 * Akt - k_29 * AktPIP3)
   GO:0005515
28. reaction_0000028: PIP3 => P_I
   rate = compartment_0000001 * V28 * PIP3 / (K28 + PIP3)
   GO:0016311
29. reaction_0000027: P_I => PIP3
   modifier: PI3Kstar (raises the rate)
   rate = compartment_0000001 * k27 * PI3Kstar * P_I / (K27 + P_I)
   GO:0016303
30. reaction_0000030: AktPIP3 => AktPIP
   rate = compartment_0000001 * V30 * AktPIP3 / (K30 * (1 + AktPIP / K32) + AktPIP3)
   GO:0016311
31. reaction_0000031: AktPIP => AktPIP3
   modifiers: MEKP (lowers the rate), MEKPP (lowers the rate), AktPIPP (lowers the rate), PP2A (raises the rate)
   rate = compartment_0000001 * k31 * PP2A * AktPIP / (K31 * (1 + MEKP / K16 + MEKPP / K18 + AktPIPP / K33) + AktPIP)
   GO:0004672, GO:0006468
32. reaction_0000032: AktPIP => AktPIPP
   modifier: AktPIP3 (lowers the rate)
   rate = compartment_0000001 * V32 * AktPIP / (K32 * (1 + AktPIP3 / K30) + AktPIP)
   GO:0004672, GO:0006468
33. reaction_0000033: AktPIPP => AktPIP
   modifiers: MEKP (lowers the rate), MEKPP (lowers the rate), PP2A (raises the rate)
   rate = compartment_0000001 * k33 * PP2A * AktPIPP / (K33 * (1 + MEKP / K16 + MEKPP / K18 + AktPIP / K31) + AktPIPP)
   GO:0016311
34. reaction_0000034: RP <=> internalization
   rate = compartment_0000001 * (k34 * RP - k_34 * internalization)
   GO:0031623

Rules and equations
- RP_percent = (RP + RPI3K + RPI3Kstar + RShGS + RShP + RShc) * 200 / 80
- ERKPP_percent = ERKPP * 100 / 1000
- AktPP_percent = AktPIPP * 100 / 10
- MEKPP_percent = MEKPP * 100 / 120
- ShP_percent = ShP * 100 / 1000
- PI3Kstar_percent = PI3Kstar * 100 / 10
- Rafstar_percent = Rafstar * 100 / 100

Parameters
k1 = 0.0012; k2 = 0.01; k3 = 1; k5 = 0.1; k6 = 20; k7 = 60; k8 = 2040; k9 = 40.8; V10 = 0.0154; k11 = 0.222; V12 = 0.289; k13 = 1.53
k14 = 0.00673; k15 = 3.5; k16 = 0.058; k17 = 2.9; k20 = 0.3; k18 = 0.058; k19 = 9.5; k21 = 16; k22 = 0.27; k23 = 0.1; k24 = 9.85; k25 = 45.8
k27 = 16.9; V26 = 2620; V28 = 17000; k29 = 507; V30 = 20000; k31 = 0.107; V32 = 20000; k33 = 0.211; k34 = 0.001; k_1 = 0.00076; k_2 = 0.1; k_3 = 0.01
K4 = 50; k_5 = 1; k_6 = 5; k_7 = 546; k_8 = 15700; k_9 = 0; K10 = 340; K11 = 0.181; K12 = 0.0571; K13 = 11.7; K14 = 8.07; K15 = 317
K18 = 60; K19 = 146000; K20 = 160; K21 = 146000; K22 = 60; k_23 = 2; k_24 = 0.0985; k_25 = 0.047; K26 = 3680; K27 = 39.1; K28 = 9.02; K30 = 80000
K31 = 4.35; K32 = 80000; K33 = 12; k_34 = 0; V4 = 62.5; K17 = 317; K16 = 2200; k_29 = 234

This is Hatakeyama2003_MAPK (BioModels BIOMD0000000146).

Organism: Cricetinae
Publication: PMID 12691603
Annotated as: GO:0043405, GO:0051896, GO:0038127

Figure4 and Figure5 can be simulated by Copasi. Figure4 can be simulated in MathSBML as well. There are some typos in the paper:K29=234, is it should k_29; Table2, reaction17, is there are "slash" missing in between the rate equation; reaction 33,"Akt-PI-PP" in the last term of denominator instead of "AktPI-P" . For plotting figure4, we create another extra parameter *_percent, and use assignment rule calculate percentage of each species.